# Phosphatidylinositol 4,5-bisphosphate 3-kinase

Organism: Homo sapiens

## Reactions catalysed
PIP2 => IP3

## Reactions it takes part in
Phosphatidylinositol 4,5-bisphosphate 3-kinase + Insulin receptor substrate 1 with Phosphorylation + Insulin receptor substrate 2 with Phosphorylation => Phosphatidylinositol 4,5-bisphosphate 3-kinase complex
PIP2 => Phosphatidylinositol 4,5-bisphosphate 3-kinase

## Subunits
Phosphoinositide 3-kinase regulatory subunit 6 (PIK3R6, UniProt Q5UE93)
Phosphatidylinositol-4,5-bisphosphate 3-kinase catalytic subunit gamma isoform (PIK3CG, UniProt P48736), EC 2.7.1.153; 2.7.11.1. 3-phosphorylates the cellular phosphoinositide PtdIns- 4,5-biphosphate (PtdIns(4,5)P2) to produce PtdIns-3, 4,5- triiphosphate (PtdIns(3,4,5)P3). Links G-protein coupled receptor activation to the secondary messenger PtdIns(3,4,5)P3 production